Flurazepam
Rattus norvegicus, Comparative Toxicogenomics Database, MeSH D005479

Interactions in context:
- Flurazepam inhibits the reaction [TRH protein modified form binds to TRHR protein] (PMID 2845442)
